Med12 (MGI:MGI:1926212)
GO-CAM causal activity model. Organism: Mus musculus.

Annotated activities:
- Med12 has RNA polymerase II cis-regulatory region sequence-specific DNA binding; input Egr2 [direct assay: PMID 23575864]
- Med12 has chromatin binding; input Nanog; occurs in embryonic stem cell [direct assay: PMID 20720539]
- Med12 has chromatin binding; input Pou5f1; occurs in embryonic stem cell [direct assay: PMID 20720539]
- Med12 acts causally upstream of or within spinal cord development [mutant phenotype: PMID 20589884]
- Med12 acts causally upstream of or within heart development (results in development of heart) [mutant phenotype: PMID 20630950]
- Med12 acts causally upstream of or within oligodendrocyte development [mutant phenotype: PMID 23575864]
- Med12 acts causally upstream of or within stem cell population maintenance (acts on population of epiblast cell) [mutant phenotype: PMID 20720539]
- Med12 acts causally upstream of or within Schwann cell development [mutant phenotype: PMID 23575864]
- Med12 acts causally upstream of or within positive regulation of transcription by RNA polymerase II [sequence orthology: GO_REF:0000008]
- Med12 acts causally upstream of or within endoderm development [mutant phenotype: PMID 20589884]
- Med12 acts causally upstream of or within embryonic brain development [mutant phenotype: PMID 20589884]
- Med12 acts causally upstream of or within neural tube closure [mutant phenotype: PMID 20630950]
- Med12 acts causally upstream of or within embryonic organ development [mutant phenotype: PMID 20589884]
- Med12 acts causally upstream of or within axis elongation involved in somitogenesis [mutant phenotype: PMID 20630950]
- Med12 acts causally upstream of or within post-anal tail morphogenesis [mutant phenotype: PMID 20589884]
- Med12 acts causally upstream of or within Wnt signaling pathway, planar cell polarity pathway (occurs in embryo) [mutant phenotype: PMID 20630950]
- Med12 acts causally upstream of or within embryonic neurocranium morphogenesis [mutant phenotype: PMID 20589884]
- Med12 acts causally upstream of or within neural tube development [mutant phenotype: PMID 20589884]
- Med12 acts causally upstream of or within somitogenesis [mutant phenotype: PMID 20589884]
- Med12 has transcription coactivator activity [sequence orthology: GO_REF:0000008]
- Med12 has transcription factor binding; input Sox10; occurs in oligodendrocyte; occurs in sciatic nerve [physical interaction: PMID 23575864]
- Med12 has transcription factor binding; input Sox10; occurs in Eumycetozoan cell; occurs in sciatic nerve [physical interaction: PMID 23575864]
Other statements:
- Med12 (part of mediator complex) [direct assay: PMID 15340084]
- Med12 (part of mediator complex) [direct assay: PMID 20508642]